ADCY6 (Homo sapiens): relations recorded in HumanCyc
The pairs below are inferred automatically from reactions and complexes. Any citations are for those, not for the pair itself.

ADCY6 catalyses a step that follows the step catalysed by ATP5F1A [PMID 12110673]; ATP5F1B [PMID 12110673]; ATP5F1C [PMID 12110673]; ATP5F1D [PMID 12110673]; ATP5F1E [PMID 12110673]; ATP5MC1 [PMID 12110673]; ATP5MC2 [PMID 12110673]; ATP5MC3 [PMID 12110673]; ATP5ME [PMID 12110673]; ATP5MF [PMID 12110673]; ATP5MG [PMID 12110673]; ATP5PB [PMID 12110673]; ATP5PD [PMID 12110673]; ATP5PF [PMID 12110673]; ATP5PO [PMID 12110673]; ATP6V0A1 [PMID 9572882, 9916796, 10888887, 18157129, 18632794, 19113919]; ATP6V0B [PMID 9572882, 9916796, 10888887, 18157129, 18632794, 19113919]; ATP6V0C [PMID 9572882, 9916796, 10888887, 18157129, 18632794, 19113919]; ATP6V0D1 [PMID 9572882, 9916796, 10888887, 18157129, 18632794, 19113919]; ATP6V0E1 [PMID 9572882, 9916796, 10888887, 18157129, 18632794, 19113919]; ATP6V1A [PMID 9572882, 9916796, 10888887, 18157129, 18632794, 19113919]; ATP6V1B2 [PMID 9572882, 9916796, 10888887, 18157129, 18632794, 19113919]; ATP6V1C1 [PMID 9572882, 9916796, 10888887, 18157129, 18632794, 19113919]; ATP6V1D [PMID 9572882, 9916796, 10888887, 18157129, 18632794, 19113919]; ATP6V1E1 [PMID 9572882, 9916796, 10888887, 18157129, 18632794, 19113919].
ADCY6 catalyses a step that follows the step catalysed by ATP6V1F [PMID 9572882, 9916796, 10888887, 18157129, 18632794, 19113919]; ATP6V1G1 [PMID 9572882, 9916796, 10888887, 18157129, 18632794, 19113919]; ATP6V1H [PMID 9572882, 9916796, 10888887, 18157129, 18632794, 19113919]; ATPAF1 [PMID 12110673]; ATPAF2 [PMID 12110673]; MT-ATP6 [PMID 12110673]; MT-ATP8 [PMID 12110673]; NUDT10 [PMID 12121577]; NUDT11 [PMID 12121577]; NUDT5 [PMID 27257257]; PKLR [PMID 1427768, 1677768, 1896471, 2001286, 2040271, 2114169 and 40 more]; PKM [PMID 1427768, 1677768, 1854723, 1896471, 2001286, 2040271 and 41 more]; VDAC1; VDAC2; VDAC3; VPS9D1 [PMID 12110673].
ADCY6 controls consumption of ATP(4-) [PMID 1427768, 1677768, 2001286, 2114169, 3104109, 6328915 and 32 more].
ADCY6 controls production of 3',5'-cyclic AMP(1-) [PMID 1427768, 1677768, 2001286, 2114169, 3104109, 6328915 and 32 more].